MNXR172863: aldehyde dehydrogenase [NAD(P)(+)]

Reaction: NADH (MNXM10) + 2-methylpropanoate (MNXM1137660) + 2 H(+) (MNXM1) = 2-methylpropanal (MNXM5189) + NAD(+) (MNXM8) + H2O (WATER)
Mass and charge balanced.
Compounds:
- NADH (MNXM10; chebi:57945), C21H27N7O14P2, charge -2, SMILES NC(=O)C1=CN([C@@H]2O[C@H](COP(=O)([O-])OP(=O)([O-])OC[C@H]3O[C@@H](N4C=NC5=C4N=CN=C5N)[C@H](O)[C@@H]3O)[C@@H](O)[C@H]2O)C=CC1
- 2-methylpropanoate (MNXM1137660; chebi:48944), C4H7O2, charge -1, SMILES CC(C)C(=O)[O-]
- H(+) (MNXM1; mnx:PROTON), H, charge 1, SMILES [H+]
- 2-methylpropanal (MNXM5189; chebi:48943), C4H8O, charge 0, SMILES CC(C)C=O
- NAD(+) (MNXM8; chebi:57540), C21H26N7O14P2, charge -1, SMILES NC(=O)C1=CC=C[N+]([C@@H]2O[C@H](COP(=O)([O-])OP(=O)([O-])OC[C@H]3O[C@@H](N4C=NC5=C4N=CN=C5N)[C@H](O)[C@@H]3O)[C@@H](O)[C@H]2O)=C1
- H2O (WATER; mnx:WATER), H2O, charge 0, SMILES [H]O[H]
EC numbers: 1.2.1.5 (aldehyde dehydrogenase [NAD(P)(+)])

The same reaction in each source database:
- SABIO-RK 15088: NAD+ + H2O + 2-Methylpropanal = NADH + H+ + Isobutanoate
